# The Crystal Protein (Cry) Family (TC 1.C.78)

Transporter Classification Database family. Class 1: Channels/Pores; subclass 1.C: Pore-Forming Toxins (Proteins and Peptides). Superfamily: Aerolysin Superfamily. 6 transport systems.

1.C.78.1.1  Pesticidal crystal protein (insecticidal δ-endotoxin), Cry15Aa
  Example: Cry15Aa of Bacillus thuringiensis (Q45729) [Gram-positive bacteria]
  Substrates: ion
  Protein: cry15Aa (Q45729) - Pesticidal crystal protein Cry15Aa - Bacillus thuringiensis subsp. thompsoni - Mitochondrion
  PMIDs: 1729243

1.C.78.1.2  Crystal protein, CryET33
  Example: CryET33 of Bacillus thuringiensis (Q9KKG8) [Bacteria]
  Substrates: ion
  Protein: Q9KKG8 - CryET33 - Bacillus thuringiensis - Mitochondrion
  Structures: 4RHZ

1.C.78.1.3  Parasporin 1470D
  Example: Parasporin of Bacillus thuringiensis (Q6L5X8) [Bacteria]
  Substrates: ion
  Protein: Q6L5X8 - Parasporin 1470D - Bacillus thuringiensis serovar shandongiensis - Mitochondrion
  Structures: 2D42
  PMIDs: 16307894

1.C.78.1.4  CRY51Aa insecticidal aerolysin-type β-pore-forming toxin of 309 aas. The crystal structure is available (Xu et al. 2015). Cry35 and Cry51 belong to protein families (Toxin_10, ETX_MTX2) sharing a common β-pore forming structure and function with known mammalian toxins such as epsilon toxin (ETX) (Moar et al. 2016).
  Example: Cry51Aa of Bacillus thuringiensis [Bacteria; firmicutes]
  Substrates: ion
  Protein: A7IZR5 - Cry51Aa1 - Bacillus thuringiensis
  Structures: 4PKM

1.C.78.1.5  
  Protein: S5Z7C6

1.C.78.2.1  
  Substrates: ion
  Protein: WP_009835119.1